MNXR136894: 3hydroxyacyl-acp dehydratase (c16:1(c7))

Reaction: cis-3-hydroxyhexadec-7-enoyl-acp = trans,cis-hexadec-2,7-enoyl-acp + H2O
Not balanced or not checked.

The same reaction in each source database:
- ModelSEED rxn12317 (3hydroxyacyl-acp dehydratase (c16:1(c7)); C16:1(C7)-3HYDROXYACP-DEHYDRATASE-RXN): cis-3-hydroxyhexadec-7-enoyl-acp = H2O + trans,cis-hexadec-2,7-enoyl-acp
